MNXR190802: CDP diacylglycerol inositon 3-phosphatidyltransferase

Reaction: CMP (MNXM1103302) + Phosphatidyl 1D myo inositol (C16:0, C19:0) (MNXM7647) = myo-inositol (MNXM1105941) + Cdp diacylglycerol (C16:0, C19:0) (MNXM3560)
Not balanced or not checked.
Compounds:
- CMP (MNXM1103302; chebi:60377), C9H12N3O8P, charge -2, SMILES NC1=NC(=O)N([C@@H]2O[C@H](COP(=O)([O-])[O-])[C@@H](O)[C@H]2O)C=C1
- Phosphatidyl 1D myo inositol (C16:0, C19:0) (MNXM7647; biggM:ptd1ino160190)
- myo-inositol (MNXM1105941; chebi:17268), C6H12O6, charge 0, SMILES O[C@H]1[C@H](O)[C@@H](O)[C@H](O)[C@@H](O)[C@H]1O
- Cdp diacylglycerol (C16:0, C19:0) (MNXM3560; biggM:cdpc16c19g)

The same reaction in each source database:
- BiGG CDPPT160190 (CDP diacylglycerol inositon 3-phosphatidyltransferase): CMP C9H12N3O8P + H+ + Phosphatidyl 1D myo inositol (C16:0, C19:0) = Myo-Inositol + Cdp diacylglycerol (C16:0, C19:0)
- ModelSEED rxn10672 (CDP diacylglycerol inositon 3-phosphatidyltransferase; CDPPT160190): L-Inositol + cdp diacylglycerol (C16:0, C19:0) = CMP + H+ + phosphatidyl 1D myo inositol (C16:0, C19:0)
